Regulon: hns regulon
Organism: Escherichia coli K-12 MG1655
Source: CoryneRegNet 7
Regulator gene: b1237, DNA-binding transcriptional dual regulator H-NS

Activated targets (35):
Operon starting at b4314
  - fimA (b4314), type 1 fimbriae major subunit: experimental (RegulonDB)
  - fimD (b4317), type I fimbriae usher protein: experimental (RegulonDB)
  - fimH (b4320), type 1 fimbriae D-mannose specific adhesin: experimental (RegulonDB)
  - fimI (b4315), putative fimbrial protein FimI: experimental (RegulonDB)
  - fimG (b4319), type 1 fimbriae minor subunit FimG: experimental (RegulonDB)
  - fimF (b4318), type 1 fimbriae minor subunit FimF: experimental (RegulonDB)
  - fimC (b4316), type 1 fimbriae periplasmic chaperone: experimental (RegulonDB)
Operon starting at b2702
  - srlR (b2707), DNA-binding transcriptional repressor SrlR: experimental (RegulonDB)
  - gutQ (b2708), D-arabinose 5-phosphate isomerase GutQ: experimental (RegulonDB)
  - srlA (b2702), sorbitol-specific PTS enzyme IIC2 component: experimental (RegulonDB)
  - srlE (b2703), sorbitol-specific PTS enzyme IIBC1 component: experimental (RegulonDB)
  - srlD (b2705), sorbitol-6-phosphate 2-dehydrogenase: experimental (RegulonDB)
  - srlB (b2704), sorbitol-specific PTS enzyme IIA component: experimental (RegulonDB)
  - gutM (b2706), DNA-binding transcriptional activator GutM: experimental (RegulonDB)
Operon starting at b1922
  - tcyJ (b1920), cystine ABC transporter periplasmic binding protein: experimental (RegulonDB)
  - fliA (b1922), RNA polymerase sigma factor FliA: experimental (RegulonDB)
  - fliZ (b1921), DNA-binding transcriptional regulator FliZ: experimental (RegulonDB)
Operon starting at b1892
  - flhC (b1891), DNA-binding transcriptional dual regulator FlhC: experimental (RegulonDB)
  - flhD (b1892), DNA-binding transcriptional dual regulator FlhD: experimental (RegulonDB)
- csiE (b2535), stationary phase-inducible protein CsiE: experimental (RegulonDB)
- fliC (b1923), flagellar filament structural protein: experimental (RegulonDB)
Operon starting at b0585
  - entF (b0586), apo-serine activating enzyme: experimental (RegulonDB)
  - fepE (b0587), polysaccharide co-polymerase family protein FepE: experimental (RegulonDB)
  - fes (b0585), ferric enterobactin esterase: site ATTATCAATATATTT, experimental (RegulonDB)
  - ybdZ (b4511), enterobactin biosynthesis protein YbdZ: experimental (RegulonDB)
Operon starting at b0921
  - mukF (b0922), chromosome partitioning protein MukF: experimental (RegulonDB)
  - mukB (b0924), chromosome partitioning protein MukB: experimental (RegulonDB)
  - cmoM (b0921), tRNA cmo(5)U34 methyltransferase: experimental (RegulonDB)
  - mukE (b0923), chromosome partitioning protein MukE: experimental (RegulonDB)
Operon starting at b2659
  - gabT (b2662), 4-aminobutyrate aminotransferase GabT: experimental (RegulonDB)
  - csiD (b2659), glutarate dioxygenase GlaH: experimental (RegulonDB)
  - lhgO (b2660), L-2-hydroxyglutarate dehydrogenase: experimental (RegulonDB)
  - gabP (b2663), 4-aminobutanoate:H(+) symporter: experimental (RegulonDB)
  - gabD (b2661), succinate-semialdehyde dehydrogenase (NADP(+)) GabD: experimental (RegulonDB)
- cspD (b0880), DNA replication inhibitor CspD: experimental (RegulonDB)

Repressed targets (122):
Operon starting at b2369
  - evgA (b2369), DNA-binding transcriptional activator EvgA: experimental (RegulonDB)
  - evgS (b2370), sensor histidine kinase EvgS: experimental (RegulonDB)
- hdfR (b4480), DNA-binding transcriptional dual regulator HdfR: experimental (RegulonDB)
Operon starting at b4238
  - nrdD (b4238), anaerobic ribonucleoside-triphosphate reductase: experimental (RegulonDB)
  - nrdG (b4237), anaerobic ribonucleoside-triphosphate reductase activating protein: experimental (RegulonDB)
- cadC (b4133), DNA-binding transcriptional activator CadC: experimental (RegulonDB)
Operon starting at b3517
  - gadX (b3516), DNA-binding transcriptional dual regulator GadX: experimental (RegulonDB)
  - gadA (b3517), glutamate decarboxylase A: experimental (RegulonDB)
  - gadW (b3515), DNA-binding transcriptional dual regulator GadW: experimental (RegulonDB)
Operon starting at b0040
  - caiE (b0035), putative transferase CaiE: experimental (RegulonDB)
  - caiA (b0039), crotonobetainyl-CoA reductase: experimental (RegulonDB)
  - caiT (b0040), L-carnitine:gamma-butyrobetaine antiporter: experimental (RegulonDB)
  - caiB (b0038), gamma-butyrobetainyl-CoA:carnitine CoA transferase: experimental (RegulonDB)
  - caiD (b0036), crotonobetainyl-CoA hydratase: experimental (RegulonDB)
  - caiC (b0037), carnitine--CoA ligase: experimental (RegulonDB)
Operon starting at b1259
  - yciE (b1257), DUF892 domain-containing protein YciE: experimental (RegulonDB)
  - yciG (b1259), stress-induced bacterial acidophilic repeat motifs-containing protein YciG: site AAAATATATT and TGGATATATT, experimental (RegulonDB)
  - yciF (b1258), DUF892 domain-containing protein YciF: experimental (RegulonDB)
Operon starting at b1600
  - mdtI (b1599), multidrug/spermidine efflux pump membrane subunit MdtI: experimental (RegulonDB)
  - mdtJ (b1600), multidrug/spermidine efflux pump membrane subunit MdtJ: site CCAATAAATA and TTTGTATCAT and TCGCTTAATT, experimental (RegulonDB)
Operon starting at b0077
  - ilvH (b0078), acetolactate synthase/acetohydroxybutanoate synthase, regulatory subunit: experimental (RegulonDB)
  - ilvI (b0077), acetolactate synthase/acetohydroxybutanoate synthase, catalytic subunit: experimental (RegulonDB)
Operon starting at b2425
  - cysA (b2422), sulfate/thiosulfate ABC transporter ATP binding subunit: experimental (RegulonDB)
  - cysP (b2425), thiosulfate/sulfate ABC transporter periplasmic binding protein CysP: experimental (RegulonDB)
  - cysW (b2423), sulfate/thiosulfate ABC transporter inner membrane subunit CysW: experimental (RegulonDB)
  - cysU (b2424), sulfate/thiosulfate ABC transporter inner membrane subunit CysU: experimental (RegulonDB)
  - cysM (b2421), cysteine synthase B: experimental (RegulonDB)
- cspA (b3556), cold shock protein CspA: site GGCATTAAGT and ACTTTATTGC and CCGATTAATCATAAATA and GCTTAATGCA and CCATTAAAGC, experimental (RegulonDB)
Operon starting at b3723
  - bglG (b3723), transcriptional antiterminator BglG: site AATTGCAGCATTTCG, experimental (RegulonDB)
  - bglF (b3722), cryptic beta-glucoside specific PTS enzyme II/BglG kinase/BglG phosphatase: experimental (RegulonDB)
  - bglB (b3721), cryptic 6-phospho-beta-glucosidase B: experimental (RegulonDB)
Operon starting at b3510
  - yhiD (b3508), inner membrane protein YhiD: experimental (RegulonDB)
  - hdeB (b3509), periplasmic acid stress chaperone HdeB: experimental (RegulonDB)
  - hdeA (b3510), periplasmic acid stress chaperone HdeA: site GGAAATTTTTATTAA, experimental (RegulonDB)
Operon starting at b3265
  - acrE (b3265), multidrug efflux pump membrane fusion lipoprotein AcrE: experimental (RegulonDB)
  - acrF (b3266), multidrug efflux pump RND permease AcrF: experimental (RegulonDB)
Operon starting at b2234
  - yfaE (b2236), ferredoxin-like diferric-tyrosyl radical cofactor maintenance protein YfaE: experimental (RegulonDB)
  - nrdA (b2234), ribonucleoside-diphosphate reductase 1 subunit alpha: site ATTCAAGTTAATAAC and TATCAGTTATATTTA, experimental (RegulonDB)
  - nrdB (b2235), ribonucleoside-diphosphate reductase 1 subunit beta: experimental (RegulonDB)
Operon starting at b0759
  - galM (b0756), galactose-1-epimerase: experimental (RegulonDB)
  - galE (b0759), UDP-glucose 4-epimerase: site TGGTATGAAATAACC and TAGCATAACAAAGAT and AAAAGTGTGACATGG and ATGGAATAAATTAGT, experimental (RegulonDB)
  - galK (b0757), galactokinase: experimental (RegulonDB)
  - galT (b0758), galactose-1-phosphate uridylyltransferase: experimental (RegulonDB)
Operon starting at b3127
  - garL (b3126), alpha-dehydro-beta-deoxy-D-glucarate aldolase: experimental (RegulonDB)
  - garP (b3127), galactarate/D-glucarate transporter GarP: experimental (RegulonDB)
  - garR (b3125), tartronate semialdehyde reductase: experimental (RegulonDB)
  - garK (b3124), glycerate 2-kinase 1: experimental (RegulonDB)
- yhiM (b3491), inner membrane protein YhiM: experimental (RegulonDB)
Operon starting at b3323
  - gspB (b3322), cryptic type II secretion system protein GspB: experimental (RegulonDB)
  - gspA (b3323), cryptic type II secretion system protein GspA: experimental (RegulonDB)
Operon starting at b3506
  - dctR (b3507), putative DNA-binding transcriptional regulator DctR: experimental (RegulonDB)
  - slp (b3506), starvation lipoprotein: experimental (RegulonDB)
Operon starting at b1040
  - csgF (b1038), curli assembly component CsgF: experimental (RegulonDB)
  - csgG (b1037), curli secretion channel: experimental (RegulonDB)
  - csgD (b1040), DNA-binding transcriptional dual regulator CsgD: experimental (RegulonDB)
  - csgE (b1039), curli assembly component CsgE: experimental (RegulonDB)
- fimE (b4313), regulator for fimA: experimental (RegulonDB)
- appY (b0564), DNA-binding transcriptional activator AppY: experimental (RegulonDB)
Operon starting at b2677
  - proV (b2677), glycine betaine ABC transporter ATP binding subunit ProV: site AGGGGTTGCCTCAGA and AAGTGACTATTTCCA and GTAATATATCGACAT and CAATTAAATTAGAAA and AAATTAAAAATCTTT and GTTCAAATATATCGA and CAAAAGAACAAATTC and CTGGAAAAAACTGGG and AAATAAAGGAATCTT and TAAAATATTTGGCGA, experimental (RegulonDB)
  - proX (b2679), glycine betaine ABC transporter periplasmic binding protein ProX: experimental (RegulonDB)
  - proW (b2678), glycine betaine ABC transporter membrane subunit ProW: experimental (RegulonDB)
- chiA (b3338), endochitinase: experimental (RegulonDB)
Operon starting at b3324
  - gspK (b3332), cryptic type II secretion system minor pseudopilin GspK: experimental (RegulonDB)
  - gspL (b3333), cryptic type II secretion system protein GspL: experimental (RegulonDB)
  - gspM (b3334), cryptic type II secretion system protein GspM: experimental (RegulonDB)
  - gspF (b3327), cryptic type II secretion system protein GspF: experimental (RegulonDB)
  - gspE (b3326), cryptic type II secretion system ATPase GspE: experimental (RegulonDB)
  - gspD (b3325), cryptic type II secretion system secretin GspDalpha: experimental (RegulonDB)
  - gspJ (b3331), cryptic type II secretion system minor pseudopilin GspJ: experimental (RegulonDB)
  - gspO (b3335), cryptic type II secretion system prepilin peptidase: experimental (RegulonDB)
  - gspI (b3330), cryptic type II secretion system minor pseudopilin GspI: experimental (RegulonDB)
  - gspG (b3328), cryptic type II secretion system major pseudopilin GspG: experimental (RegulonDB)
  - gspH (b3329), cryptic type II secretion system minor pseudopilin GspH: experimental (RegulonDB)
  - gspC (b3324), cryptic type II secretion system protein GspC: experimental (RegulonDB)
Operon starting at b0019
  - nhaR (b0020), DNA-binding transcriptional activator NhaR: experimental (RegulonDB)
  - nhaA (b0019), Na(+):H(+) antiporter NhaA: experimental (RegulonDB)
- hchA (b1967), protein/nucleic acid deglycase 1: experimental (RegulonDB)
Operon starting at b0733
  - cydA (b0733), cytochrome bd-I subunit 1: experimental (RegulonDB)
  - cydB (b0734), cytochrome bd-I subunit 2: experimental (RegulonDB)
- asr (b1597), periplasmic chaperone Asr: experimental (RegulonDB)
- ydeP (b1501), putative oxidoreductase YdeP: experimental (RegulonDB)
Operon starting at b1500
  - ydeO (b1499), DNA-binding transcriptional dual regulator YdeO: experimental (RegulonDB)
- bolA (b0435), DNA-binding transcriptional dual regulator BolA: experimental (RegulonDB)
- rcsA (b1951), DNA-binding transcriptional activator RcsA: experimental (RegulonDB)
Operon starting at b3365
  - nirB (b3365), nitrite reductase (NADH) large subunit: experimental (RegulonDB)
  - nirC (b3367), nitrite transporter NirC: experimental (RegulonDB)
  - nirD (b3366), nitrite reductase (NADH) small subunit: experimental (RegulonDB)
  - cysG (b3368), siroheme synthase: experimental (RegulonDB)
Operon starting at b2216
  - rcsB (b2217), DNA-binding transcriptional activator RcsB: experimental (RegulonDB)
  - rcsD (b2216), RcsD phosphotransferase: experimental (RegulonDB)
- lrp (b0889), DNA-binding transcriptional dual regulator Lrp: experimental (RegulonDB)
- degP (b0161), periplasmic serine endoprotease DegP: experimental (RegulonDB)
Operon starting at b3512
  - mdtE (b3513), multidrug efflux pump membrane fusion protein MdtE: experimental (RegulonDB)
  - mdtF (b3514), multidrug efflux pump RND permease MdtF: experimental (RegulonDB)
  - gadE (b3512), DNA-binding transcriptional activator GadE: experimental (RegulonDB)
- fimB (b4312), Type 1 fimbriae regulatory protein FimB: experimental (RegulonDB)
- caiF (b0034), DNA-binding transcriptional activator CaiF: experimental (RegulonDB)
- adeD (b3665), adenine deaminase: experimental (RegulonDB)
- adiA (b4117), arginine decarboxylase, degradative: experimental (RegulonDB)
- dps (b0812), DNA protection during starvation protein: site TAATTAACGA, experimental (RegulonDB)
- hns (b1237), DNA-binding transcriptional dual regulator H-NS: site CAATAGCCAGGAATG and TAGCCAGAAAAGACG and CCTGATTCATGTCAC, experimental (RegulonDB)
- ftnA (b1905), ferritin iron storage protein: site ATATTTTAAT and CGCTGATTAAAGAAATAGCG and GGTAATGCGTTTTATTCCC and ATTCGTATTTTTAATAATTGAAGTTTATATTTTAC and TTTGCAAATAATAAAATAACAAATTATAGTGA and AACAAATATAACCTTTGTGG, experimental (RegulonDB)
Operon starting at b2760
  - casA (b2760), type I-E CRISPR system Cascade subunit CasA: site ATTCGTTTTATTATT, experimental (RegulonDB)
  - cas2 (b2754), CRISPR-associated endoribonuclease Cas2: experimental (RegulonDB)
  - casB (b2759), type I-E CRISPR system Cascade subunit CasB: experimental (RegulonDB)
  - casD (b2757), type I-E CRISPR system Cascade subunit CasD: experimental (RegulonDB)
  - casE (b2756), pre-CRISPR RNA endonuclease: experimental (RegulonDB)
  - casC (b2758), type I-E CRISPR system Cascade subunit CasC: experimental (RegulonDB)
  - cas1 (b2755), multifunctional nuclease Cas1: experimental (RegulonDB)
Operon starting at b4132
  - cadB (b4132), lysine:cadaverine antiporter: site ATGAAAAGATAAACA and AACAAATATTTCCGA and TGTCGAGATAAGGTA and AGGATTAATCCTAAA and TCTGGTTAAATTTAT, experimental (RegulonDB)
  - cadA (b4131), lysine decarboxylase 1: experimental (RegulonDB)
Operon starting at b4365
  - yjjQ (b4365), DNA-binding transcriptional repressor YjjQ: site AATTAAATGA and TCATTTAATT, experimental (RegulonDB)
  - bglJ (b4366), DNA-binding transcriptional regulator BglJ: experimental (RegulonDB)
- hdeD (b3511), acid-resistance membrane protein: experimental (RegulonDB)
- stpA (b2669), DNA-binding transcriptional repressor StpA with RNA chaperone activity: experimental (RegulonDB)
Operon starting at b0344
  - lacZ (b0344), beta-galactosidase: site TCCTGTGTGAAATTG and TCCGCTCACAATTCC and ATTCCACACAACATA and CATAAAGTGTAAAGC and CCTAATGAGTGAGCT and CTAACTCACATTAAT, experimental (RegulonDB)
  - lacA (b0342), galactoside O-acetyltransferase: experimental (RegulonDB)
  - lacY (b0343), lactose permease: experimental (RegulonDB)
- leuO (b0076), DNA-binding transcriptional dual regulator LeuO: site TTAAATAAGCACATT, experimental (RegulonDB)
- osmC (b1482), osmotically inducible peroxiredoxin OsmC: experimental (RegulonDB)
- yjjP (b4364), putative succinate exporter YjjP: site TCATTTAATT and AATTAAATGA, experimental (RegulonDB)
- adiY (b4116), DNA-binding transcriptional activator AdiY: experimental (RegulonDB)

Targets with no stated sign (1):
- hlyE (b1182), hemolysin E: site TCATCTAATTCATAG and ATTAATATGATAAAT, experimental (RegulonDB)
